SynGO synapse annotation of Ywhaz
GO-CAM causal activity model. Organism: Mus musculus.
Rationale: From Results section: "In 14-3-3ζ062-/- mice, misrouted axons also formed aberrant synapses within the stratum pyramidale (Figure 6). Visualization of synaptic boutons by golgi stain further revealed notable differences in synapse formation in CA3. In control animals, large spine excrescences on the proximal region of the apical dendrites were followed by fine-calibre dendritic branches. In pyramidal neurons of 14-3-3ζ062-/- mice, the dendritic tree appeared to have similar numbers of branch points but had thorny excrescences from the misrouted mossy fibre tracts on both proximal and distal apical dendrites of all mice examined.". Experimental description: From Subjects and Methods section: "14-3-3ζGt(OST062)Lex and 14-3-3ζGt(OST390)Lex mutant mice carrying gene trap constructs that contain the βGeo reporter gene were derived from Lexicon Genetics ES cell lines OST062 and OST390, respectively. The gene trap vector in 14-3-3ζGt(OST062)Lex mice inserted into the first intron of 14-3-3ζ, whereas the gene trap vector in 14-3-3ζGt(OST390)Lex mice inserted into the second intron of 14-3-3ζ. ES cell lines were amplified and injected into SV129 blastocysts. Resulting germ line transmitting males were either maintained in the SV129 background or backcrossed in to the C57/Bl6 and BALBC backgrounds over six generations. "
Gene products: Ywhaz

Annotated activities:
1. activity of Ywhaz [immunodetection assay, knockout, microscopy, wide-field fluorescence microscopy: PMID 22124272]
   part of: synaptic target recognition (occurs in hippocampal mossy fiber to CA3 synapse) [PMID 22124272]